MNXR180721: acyl-CoA: diacylglycerol acyltransferase (18:0)

Reaction: octadecanoyl-CoA + 1,2-Diacyl-sn-glycerol (1-(11Z)-octadecenoyl,2-(9Z)-octadecenoyl, 18:1(11Z)/18:1(9Z)) = CoA + Triacylglycerol (18:1(11Z)/18:1(9Z)/18:0)
Not balanced or not checked.

The same reaction in each source database:
- ModelSEED rxn34824 (acyl-CoA: diacylglycerol acyltransferase (18:0); R_ACOADAGAT18111Z1819Z180): octadecanoyl-CoA + 1,2-Diacyl-sn-glycerol (1-(11Z)-octadecenoyl,2-(9Z)-octadecenoyl, 18:1(11Z)/18:1(9Z)) = CoA + Triacylglycerol (18:1(11Z)/18:1(9Z)/18:0)
